Krt14: innate immunity interactions
Curated in InnateDB. Organism: Mus musculus.

- Complex of 6 interactors (physical association; Src rna). coimmunoprecipitation, keratinocyte, PMID 22529101